A compound

Properties
- Formula: C7H9N3O3
- Exact mass: 183.0644
- Mol weight: 183.16

Reactions
- 2,4-Dihydroxylamino-6-nitrotoluene + NADPH + H+ <=> this compound + NADP+ + H2O (R08016, EC 1.7.1.-)
- 4-Amino-2,6-dinitrotoluene + 2 NADH + 2 H+ <=> this compound + 2 NAD+ + H2O (R08047, EC 1.7.1.-)
- this compound <=> 2,4-Diamino-6-nitrotoluene (R08049)

Pathways
- Nitrotoluene degradation (map00633)
- Microbial metabolism in diverse environments (map01120)

This compound is 4-Amino-2-hydroxylamino-6-nitrotoluene.
KEGG compound C16403

Cross-references
- PubChem: 47205701
- J-GLOBAL: J934.744E
